The Phosphatidate Cytidylyltransferase (PCT) Family (TC 9.B.273)
============================================================

Transporter Classification Database family. Class 9: Incompletely Characterized Transport Systems; subclass 9.B: Putative transport proteins. 6 transport systems.

9.B.273.1.1  Phosphatidate cytidylyltransferaseof 385 aas and 9 TM
Example: PCT of Streptomyces zinciresistens
Protein: WP_043729325 - WP_043729325.1 phosphatidate cytidylyltransferase - Streptomyces zinciresistens - 9 TMS

9.B.273.1.2  Phosphatidate cytidylyltransferase of 273 aas and 7 TMSs.
Example: PCT of Burkholderia cenocepacia
Protein: WP_102961726.1 - phosphatidate cytidylyltransferase - Burkholderia cenocepacia - 7 TMS

9.B.273.1.3  
Protein: OXI74462.1

9.B.273.1.4  
Protein: PPC75498.1

9.B.273.1.5  
Protein: PIE25277.1

9.B.273.1.6  
Protein: RBM09271